Pathway figure: Sho1 glycolysis-mediated signaling through glycolysis and Ras1-cAMP in microcolony formation
Paper: Sho1p Connects Glycolysis to Ras1-cAMP Signaling and Is Required for Microcolony Formation in Candida albicans. Rohitashw Kumar, et al. mSphere. 2020 Jul-Aug;5(4):e00366-20. PMC7343979, F7
Text mining of the figure suggests these Homo sapiens genes: PGK1, TPK1

Caption: Model of Sho1 glycolysis-mediated signaling through glycolysis and Ras1-cAMP in microcolony formation. The model places Sho1, a transmembrane adaptor protein, as the most upstream element of the signaling pathway that interacts with enzymes of the glycolysis pathway and TCA cycle before the signal is translated to downstream targets such as Ras1 and Cyr1 and C. albicans microcolonies are formed. Either the SH3 domain of the Sho1 protein interacts with phosphofructose kinase 1 (Pfk1) or its TM domain interacts with fructose-bisphosphate aldolase 1 (Fba1), phosphoglycerate kinase 1 (Pgk1), and pyruvate kinase (CDC19) in mediating the signaling response.
